alpha-L-Fucosyl-1,2-beta-D-galactoside
KEGG compound C04648
Also called: Glycoprotein alpha-L-fucosyl-(1,2)-D-galactose; Glycolipid alpha-L-fucosyl-1,2-beta-D-galactose; alpha-L-Fucosyl-(1->2)-D-galactosyl-R

Properties:
- Formula: C12H21O10R

Reactions:
- GDP-L-fucose + beta-D-Galactosyl-R <=> GDP + alpha-L-Fucosyl-1,2-beta-D-galactoside (R04081, EC 2.4.1.69)
- UDP-N-acetyl-D-galactosamine + alpha-L-Fucosyl-1,2-beta-D-galactoside <=> UDP + N-Acetyl-alpha-D-galactosaminyl-(1,3)-[alpha-L-fucosyl-(1,2)]-D-galactoside (R04423, EC 2.4.1.40)
- UDP-alpha-D-galactose + alpha-L-Fucosyl-1,2-beta-D-galactoside <=> UDP + alpha-D-Galactosyl-(1,3)-[alpha-L-fucosyl-(1,2)]-D-galactoside (R04548, EC 2.4.1.37)

Comment:
- Generic compound in reaction hierarchy

Cross-references:
- PubChem: 7236
